Working model of AvrA inhibition of Beclin-1-dependent autophagy
Salmonella Enteritidis Effector AvrA Suppresses Autophagy by Reducing Beclin-1 Protein. Yang Jiao, et al. Front Immunol. 2020;11:686. PMC7181453, F7

Working model of AvrA inhibition of Beclin-1-dependent autophagy. Salmonella Enteritidis AvrA inhibits the autophagic response by decreasing Beclin-1 protein. At the molecular level, AvrA interacts with Beclin-1. This process occurs through the inhibition of the JNK signaling pathway. At the cellular level, AvrA affects the function of Paneth cell granules by inhibiting autophagy.

Automatic matches of the figure's words to Homo sapiens gene names (unchecked): MAPK8, MAPK9, MAPK10, JUN, FOS, FOSB, FOSL2, JUNB, FOSL1, JUND
